2-C-methyl-D-erythritol 4-phosphate cytidylyltransferase (gene ISPD, UniProt A6KXL8, HMDBP12252); also called 4-diphosphocytidyl-2C-methyl-D-erythritol synthase, MEP cytidylyltransferase, MCT

Organism: Phocaeicola vulgatus ATCC 8482
EC: 2.7.7.60
Specific function: Catalyzes the formation of 4-diphosphocytidyl-2-C-methyl-D-erythritol from CTP and 2-C-methyl-D-erythritol 4-phosphate (MEP).
Domains: IspD (PF01128)

Associated metabolites
2-C-Methyl-D-erythritol

Pathways
Biosynthesis of secondary metabolites (map01110); isopentenyl diphosphate biosynthesis via DXP pathway; Terpenoid backbone biosynthesis (map00900)

Gene Ontology
Biological process: terpenoid biosynthetic process; isopentenyl diphosphate biosynthetic process, methylerythritol 4-phosphate pathway
Molecular function: 2-C-methyl-D-erythritol 4-phosphate cytidylyltransferase activity

References
PMID 17579514